Candidate Homo sapiens genes, from OCR of the figure and alias matching: HK2, AHR, HK1, SOD2

Caption: The ITM reprograms through sugar metabolism and undergoes epigenetic regulation to influence tumor progression. The figure illustrates how the ITM reprograms tumor cells via sugar metabolism and undergoes epigenetic regulation to influence tumor progression. It systematically summarizes the key mechanisms by which the ITM regulates tumor glucose metabolism and the immune microenvironment. Metabolic pathway intervention: The ITM directly regulates host glycolysis, the TCA cycle, and oxidative phosphorylation through metabolites like lactic acid and butyrate [169]. Akkermansia muciniphila inhibits key glycolytic enzymes such as HK1, while Clostridium butyricum inhibits aerobic glycolysis via butyrate and induces ferroptosis [170, 171]. Epigenetic modification: Fn inhibits the expression of HK1 through histone methylation, and the DPY30-PI3K/AKT axis regulates the methylation of glucose metabolism gene promoters [172]. Moreover, there is an immune - metabolic synergy: The microbiota metabolite I3A activates the AhR of CD8+ T cells, enhancing glycolytic ability and improving the efficacy of ICI. Created with BioGDP.com [173]
Paper: Intratumoral microbiome: the double-edged sword in remodeling cancer immunotherapy. Di Yan, et al. Mol Cancer. 2026;25(NA). PMC12934096, F4
Pathway figure: ITM reprograms through sugar metabolism and undergoes epigenetic regulation to influence tumor progression
